Reaction: H2O + Hexanoyl acetate <-> Acetate + Hexanol (SABIO-RK)

Lactobacillus casei: carboxylesterase (EC 3.1.1.1), Q8KT44. Source: Intracellular esterase from Lactobacillus casei LILA: nucleotide sequencing, purification, and characterization (PMID 12741535).
  - H2O + Hexanoyl acetate => Acetate + Hexanol; recombinant; pH 5.5, 25 °C; Vmax/Km(Hexanoyl acetate) 0.04 l g^-1 s^-1, Vmax 7.5e-06 mol s^-1 g^-1, concentration(Hexanoyl acetate) 0.001 to 0.3 M, concentration(unknown compound) 0.00017 to 0.0022 mg/ml, Km(Hexanoyl acetate) 0.00019 M
Lactobacillus helveticus: arylesterase (EC 3.1.1.2), estA (Q9LAH7). Source: Nucleotide sequencing, purification, and biochemical properties of an arylesterase from Lactobacillus casei LILA (PMID 12939078).
  - Hexanoyl acetate + H2O => Hexanol + Acetate; recombinant; pH 7.5, 30 °C; Km(Hexanoyl acetate) 0.0027 M, concentration(Hexanoyl acetate) 0.001 to 0.3 M, Vmax/Km(Hexanoyl acetate) 0.004333 l g^-1 s^-1, concentration(unknown compound) 6.4e-05 to 0.003 mg/ml, Vmax 1.167e-05 mol s^-1 g^-1